Alanine and Aspartate Metabolism in Escherichia coli ED1a
Subsystem of iECED1_1282, a genome-scale metabolic model of Escherichia coli ED1a. It holds 10 reactions and 13 genes.

- L-Alanine <-> D-Alanine in the cytosol. Alanine racemase (EC 5.1.1.1), encoded by dadX or alr. Rhea 20252, 20251; KEGG R00401; MetaNetX MNXR95693.
- D-Alanine + FAD + H2O -> FADH2 + Ammonium + Pyruvate in the cytosol. D-Amino acid dehydrogenase (EC 1.4.99.1), encoded by dadA. MetaNetX MNXR97073.
- 2-Oxoglutarate + L-Alanine <-> L-Glutamate + Pyruvate in the cytosol. L-alanine transaminase (EC 2.6.1.2), encoded by yfbQ or yfdZ. Rhea 19453, 19455; KEGG R00258; MetaNetX MNXR95698.
- 2-Oxoglutarate + L-Aspartate <-> L-Glutamate + Oxaloacetate in the cytosol. Aspartate transaminase (EC 2.6.1.1), encoded by aspC. Rhea 21824, 21827; KEGG R00355; MetaNetX MNXR96079.
- L-Asparagine + H2O -> L-Aspartate + Ammonium in the periplasm. L-asparaginase (EC 3.5.1.38, 3.5.5.4, 3.5.1.1), encoded by ansB. Rhea 21017, 21019; KEGG R00485; MetaNetX MNXR96056.
- 3-Methyl-2-oxobutanoate + L-Alanine -> Pyruvate + L-Valine in the cytosol. Valine-pyruvate aminotransferase (EC 2.6.1.66), encoded by avtA. Rhea 22915, 22914; KEGG R01215; MetaNetX MNXR105217.
- L-Asparagine + H2O -> L-Aspartate + Ammonium in the cytosol. L-asparaginase (EC 3.5.1.38, 3.5.5.4, 3.5.1.1), encoded by ansA or iaaA. Rhea 21017, 21019; KEGG R00485; MetaNetX MNXR96056.
- L-Aspartate + ATP + L-Glutamine + H2O -> AMP + L-Asparagine + L-Glutamate + H+ + Diphosphate in the cytosol. Asparagine synthase (glutamine-hydrolysing) (EC 6.3.5.4), encoded by asnB. Rhea 12231, 12229; KEGG R00578; MetaNetX MNXR96059.
- L-Aspartate + ATP + Ammonium -> AMP + L-Asparagine + H+ + Diphosphate in the cytosol. Asparagine synthetase (EC 6.3.1.1, 6.3.5.4), encoded by asnA. Rhea 11372, 11375; KEGG R00483; MetaNetX MNXR96060.
- L-Aspartate -> Fumarate + Ammonium in the cytosol. L-aspartase (EC 4.3.1.1), encoded by aspA. Rhea 16603, 16604; KEGG R00490; MetaNetX MNXR96099.